Pathway: lipid IV(A) biosynthesis
Organism: Ruegeria pomeroyi (strain ATCC 700808 / DSM 15171 / DSS-3) (Silicibacter pomeroyi)

Class: Glycolipid biosynthesis

Sub-pathway: lipid IV(A) from (3R)-3-hydroxytetradecanoyl-[acyl-carrier-protein] and UDP-N-acetyl-alpha-D-glucosamine
Step 6 of 6: Tetraacyldisaccharide 4'-kinase, gene lpxK (SPO3445), UniProt Q5LMW7, EC 2.7.1.130
  a lipid A disaccharide + ATP = a lipid IVA + ADP + H(+) [RHEA:67840]
  Evidence for the pathway: by sequence model
